varespladib
Bungarus caeruleus, Comparative Toxicogenomics Database, MeSH C117948

Effects on cell and tissue processes:
- varespladib results in decreased phospholipase A2 activity (PMID 27571102)
